Pathway figure: Schematic overview of the homologous recombination (HR) pathway
Paper: Biological and Therapeutic Relevance of Nonreplicative DNA Polymerases to Cancer. Jason L. Parsons, et al. Antioxid Redox Signal. 2013 Mar 10;18(8):851-873. PMC3557440, F4
Candidate Homo sapiens genes, from OCR of the figure and alias matching: RAD50, MRE11, RAD51

Caption: Schematic overview of the homologous recombination (HR) pathway. The HR pathway requires a double-stranded homolog to serve as a template for the damaged strand, and therefore only occurs during the late S and G2 phases of the cell cycle. The 3′-end of the damaged strand, following end-processing by the MRE11-Rad50-NBS1 complex, invades and pairs with the homologous sequence of the sister chromatid. Strand invasion leads to the formation of a D-loop structure, from which the lesion-containing strand is resynthesized by a DNA polymerase (pol) and finally a resolvase restores the two sister chromatids.
